RNASE13 (Homo sapiens): relations recorded in Comparative Toxicogenomics Database

RNASE13 is affected by Arsenic [PMID 25304211]; Resveratrol [PMID 23557933]; benzo[a]pyrene [PMID 27901495].